GD3 (cpd03654) in ModelSEED biochemistry

formula C53H88N3O29R, charge -2, mass 1231.0; SMILES *C(=O)N[C@@H](CO[C@@H]1O[C@H](CO)[C@@H](O[C@@H]2O[C@H](CO)[C@H](O)[C@H](O[C@]3(C(=O)[O-])C[C@H](O)[C@@H](NC(C)=O)[C@H]([C@H](O)[C@@H](CO)O[C@]4(C(=O)[O-])C[C@H](O)[C@@H](NC(C)=O)[C@H]([C@H](O)[C@H](O)CO)O4)O3)[C@H]2O)[C@H](O)[C@H]1O)[C@H](O)/C=C/CCCCCCCCCCCCC

Synonyms: (II3(Neu5Ac)2LacCer; CD60a; Ganglioside GD3(2-); Ganglioside-GD3; NeuAc-alpha2->8NeuAc-alpha2->3Gal-beta1->4Glc-beta1->1'Cer; NeuAc-alpha2->8NeuAc2->3LacCer; NeuAcalpha2-8NeuAcalpha2-3Galbeta1-4Glcbeta1-1'Cer(2-); a ganglioside GD3

KEGG C06133, G00113, G05200; MetaCyc Ganglioside-GD3; ChEBI 78436

Formed in:
- CMP-N-acetylneuraminate + GM3 <=> CMP + H+ + GD3 (rxn06735, EC 2.4.99.8)
Consumed in:
- UDP-N-acetyl-D-galactosamine + GD3 <=> UDP + H+ + GD2 (rxn03459, EC 2.4.1.92)
- CMP-N-acetylneuraminate + GD3 <=> CMP + GT3 (rxn39548)
- GD3 + UDP-GalNAc <=> UDP + H+ + Ganglioside-GD2 (rxn41155, EC 2.4.1.92)
- CMP-N-acetylneuraminate + GD3 <=> CMP + H+ + NeuAc-alpha2->8NeuAc-alpha2->8NeuAc2->3LacCer (rxn43984)
- H2O + GD3 <=> Neu5Ac + GM3 (rxn52557)